Organism: Homo sapiens
Source: miRTarBase
Content: experimentally tested microRNA to target interactions; genes are those of the organism named

Weak evidence from HITS-CLIP, PMID 19536157 (6):
ZNF24, IL7R, SPECC1, CUBN, SLC2A8, TMEM184A

Weak evidence from HITS-CLIP, PMID 21572407 (14):
- ACTR5 (actin related protein 5)
- ANKRD36 (ankyrin repeat domain 36)
- COL13A1 (collagen type XIII alpha 1 chain)
- DNAJB13 (DnaJ heat shock protein family (Hsp40) member B13)
- FANCC (FA complementation group C)
- GPR155 (G protein-coupled receptor 155)
- MAFF (MAF bZIP transcription factor F)
- MED29 (mediator complex subunit 29)
- PNPT1 (polyribonucleotide nucleotidyltransferase 1)
- RNF216 (ring finger protein 216)
- RRP36 (ribosomal RNA processing 36)
- ST3GAL1 (ST3 beta-galactoside alpha-2,3-sialyltransferase 1)
- THAP6 (THAP domain containing 6)
- XPO5 (exportin 5)

Weak evidence from HITS-CLIP, PMID 22927820 (1):
- ACOT9 (acyl-CoA thioesterase 9)

Weak evidence from HITS-CLIP, PMID 23313552 (13):
- PHLDA2 (pleckstrin homology like domain family A member 2)
- PRKCA (protein kinase C alpha)
- ALDH6A1 (aldehyde dehydrogenase 6 family member A1)
- NAP1L4 (nucleosome assembly protein 1 like 4)
- MRPS25 (mitochondrial ribosomal protein S25)
- LYRM4 (LYR motif containing 4)
- PCSK6 (proprotein convertase subtilisin/kexin type 6)
- KCNA7 (potassium voltage-gated channel subfamily A member 7)
- SLC26A2 (solute carrier family 26 member 2)
- C3orf62 (chromosome 3 open reading frame 62)
- SLC68A1 (solute carrier family 68 member 1)
- KIAA1143 (KIAA1143)
- ADAM17 (ADAM metallopeptidase domain 17)

Weak evidence from HITS-CLIP, PMID 23706177 (2):
FLG2, SAR1A

Weak evidence from HITS-CLIP, PMID 23824327 (186):
FADS6, ARIH2OS, TIMM8A, ABCA6, RNF157, NIP7, LRAT, ADCY2, MCM8, NFE2L1, RFC2, ZNF573, PXMP4, NCBP3, TMCO1, NOM1, TIGD6, ACP6, MPLKIP, MAPK1, FAM217B, QPRT, UNC13A, CEP135, NKAP,
ZYG11B, RAB11FIP1, HACD4, TCF23, PSMB5, LACTB, ZBTB8A, BMS1, MAGI3, FLYWCH2, RPS15A, ZNF74, SLC16A5, OPTN, C10orf67, PIGG, GK5, MEAF6, TEP1, SGO1, POGLUT3, TLCD4, ZNF284, CCR6, KDELR1,
METTL27, PGBD4, OMD, SPIB, DUSP18, PDP2, FIG4, MTO1, ZNF841, ESF1, TMEM40, STXBP2, PGBD5, DNPEP, TASL, GDE1, PLAAT3, MAP4K2, DPY19L4, MYCBP, INO80, TAF1, ZNF786, SLC16A10, RPS6KA5,
SNTB2, NARS1, LILRA2, SEC23B, PLEKHS1, SF3A1, SLC38A9, MRI1, AGAP9, PRR23A, F2RL1, WDR31, POU2F3, HLA-E, PLXDC2, PTGIS, IFNAR1, SYNPO2L, KAT7, CYB5D1, SLC35E1, CINP, BAMBI, SSTR2, AKR7L,
MTAP, TAS2R5, MASTL, HS3ST1, YME1L1, PTDSS2, IBA57, SLC35E3, CENPM, NKPD1, IL2RA, CDK4, SMTNL2, ZNF551, PEX2, ELK1, ALG14, CNDP1, MYH11, SLC60A2, GMEB1, XKR4, BROX, ZNF281, CCS,
ADM2, ARSK, THAP2, SIK2, ANKRD9, ARL17B, TDRD1, WDR17, MKLN1, HEYL, POLR2D, RNF19B, TIAL1, MSH5, CYP20A1, SLC25A33, LIMS1, TECPR1, OLA1, CCDC142, ORAI2, ULBP3, TERF2, FMN1, ZNF655,
LRCH3, DGKE, PTGR2, ROMO1, GP2, F2, PLEKHM3, ESYT2, DCAF7, PLIN3, TSHZ2, LIN52, PTCD3, RBM23, MAVS, SLC35E2B, TMEM250, NFX1, LRRC3C, RAB10, CHDH, XIAP, SLC1A5, SMG1, JPH2,
BMERB1, ARHGEF5, RGS9BP, MOGAT1, NAGK, MED18, SBNO1, NAA50, INMT, IYD, RNF170

Weak evidence from HITS-CLIP, PMID 24906430 (12):
ABL2 ANG BTN3A2 CRISPLD2 HEBP2 IDS PHLDA3 POM121L7P RHBDL2 SNX22 SYAP1 ZFP14

Weak evidence from HITS-CLIP, PMID 27418678 (16):
- ABI2 (abl interactor 2)
- CALCOCO2 (calcium binding and coiled-coil domain 2)
- CRPPA (CDP-L-ribitol pyrophosphorylase A)
- FAM9B (family with sequence similarity 9 member B)
- GFPT1 (glutamine--fructose-6-phosphate transaminase 1)
- LUC7L (LUC7 like)
- MAGT1 (magnesium transporter 1)
- METTL2B (methyltransferase 2B, tRNA N3-cytidine)
- PIGX (phosphatidylinositol glycan anchor biosynthesis class X)
- POFUT4 (protein O-fucosyltransferase 4)
- PTPN2 (protein tyrosine phosphatase non-receptor type 2)
- SMAGP (small cell adhesion glycoprotein)
- TTLL12 (tubulin tyrosine ligase like 12)
- UBE2G2 (ubiquitin conjugating enzyme E2 G2)
- ZC3H15 (zinc finger CCCH-type containing 15)
- ZNF417 (zinc finger protein 417)

Weak evidence from HITS-CLIP, PMID 28735896 (2):
- MAN2B2 (mannosidase alpha class 2B member 2)
- MMP17 (matrix metallopeptidase 17)

Weak evidence from PAR-CLIP, PMID 20371350 (8):
DNAJC10, HM13, L2HGDH, LINC02907, MKI67, ORC6, SAMD4B, UBN2

Weak evidence from PAR-CLIP, PMID 21572407 (4):
AP1S1, ERC1, RBM43, PRELID1

Weak evidence from PAR-CLIP, PMID 22012620 (8):
- ABCF1 (ATP binding cassette subfamily F member 1)
- HSPA4L (heat shock protein family A (Hsp70) member 4 like)
- PARVB (parvin beta)
- SLC4A1 (solute carrier family 4 member 1 (Diego blood group))
- SNX3 (sorting nexin 3)
- TIMM29 (translocase of inner mitochondrial membrane 29)
- YIPF4 (Yip1 domain family member 4)
- YWHAB (tyrosine 3-monooxygenase/tryptophan 5-monooxygenase activation protein beta)

Weak evidence from PAR-CLIP, PMID 22100165 (2):
TFPI, AKAP1

Weak evidence from PAR-CLIP, PMID 22291592 (3):
- GJA5 (gap junction protein alpha 5)
- PRMT3 (protein arginine methyltransferase 3)
- ZBED3 (zinc finger BED-type containing 3)

Weak evidence from PAR-CLIP, PMID 23446348 (14):
CEP89 TRAM2 TOMM70 SEPTIN14 DNAJB9 MCAM GTF2F1 PYCARD BIRC5 COPA RTL8A EDEM3 THOC5 FBXO27

Weak evidence from PAR-CLIP, PMID 23592263 (18):
ADAR, CD3E, FBXO40, FHL2, HMOX1, ILK, MAP3K9, OSBPL10, PIGO, PODXL, PPP1R11, PTEN, RAB5B, REL, RPS14, SMOX, SUPT16H, VPS37C

Weak evidence from PAR-CLIP, PMID 24398324 (6):
ORC4 UTP4 MAPK8IP3 ZNF485 SLC2A1 AP3B2

Weak evidence from PAR-CLIP, PMID 26701625 (22):
- PKM (pyruvate kinase M1/2)
- ECE1 (endothelin converting enzyme 1)
- GTF3C1 (general transcription factor IIIC subunit 1)
- AKT1S1 (AKT1 substrate 1)
- NFIC (nuclear factor I C)
- CELF1 (CUGBP Elav-like family member 1)
- ARHGDIA (Rho GDP dissociation inhibitor alpha)
- XPC (XPC complex subunit, DNA damage recognition and repair factor)
- PABPN1 (poly(A) binding protein nuclear 1)
- FBXL19 (F-box and leucine rich repeat protein 19)
- SCAMP4 (secretory carrier membrane protein 4)
- BCL2L1 (BCL2 like 1)
- CENPO (centromere protein O)
- INTS3 (integrator complex subunit 3)
- GAN (gigaxonin)
- LMNB2 (lamin B2)
- CBX8 (chromobox 8)
- FSCN1 (fascin actin-bundling protein 1)
- MAP2K7 (mitogen-activated protein kinase kinase 7)
- PPP1R9B (protein phosphatase 1 regulatory subunit 9B)
- POLR2E (RNA polymerase II, I and III subunit E)
- KDM6B (lysine demethylase 6B)

Weak evidence from PAR-CLIP, PMID 27292025 (60):
MAPKAPK5, ZNF713, MIMS2, SMYD4, FFAR1, ZNF154, EMC3, ZNF34, NOL10, ORC1, TFDP2, BORCS7, EEF2K, ARSA, COQ7, KLHL7, GRSF1, SEC14L4, DBT, POLD4, PGCKA1, AGO3, TIMM50, MGAT1, KRI1,
GALNT6, SIGLEC6, DCAF16, GPR161, CISD2, ZNF320, NAA10, TUBD1, NKD1, MREG, ZNF347, VWC2, PIK3R2, AK3, GPR75, NUDT3, SLC12A7, GPSM2, MSRB1, CCDC170, MPRIP, MLXIP, RACGAP1, LYN, QSOX1,
NDUFS1, ZNF226, AS3MT, HEATR5A, ZNF106, ITGA3, PRPF38A, UROS, APOBEC3A, NEURL1

microRNA: hsa-miR-4430
